Compound: 1-Phosphatidyl-1D-myo-inositol 3-phosphate
KEGG compound C04549
Also called: 1,2-Diacyl-sn-glycero-3-phospho-(1'-myo-inositol-3'-phosphate)

## Properties
  Formula: C11H18O16P2R2

## Reactions
  ATP + 1-Phosphatidyl-D-myo-inositol <=> ADP + 1-Phosphatidyl-1D-myo-inositol 3-phosphate (R03362, EC 2.7.1.137, 2.7.1.154)
  1-Phosphatidyl-1D-myo-inositol 3-phosphate + H2O <=> 1-Phosphatidyl-D-myo-inositol + Orthophosphate (R03363, EC 3.1.3.64, 3.1.3.67)
  1-Phosphatidyl-1D-myo-inositol 3-phosphate + 2 ATP <=> Phosphatidylinositol-3,4,5-trisphosphate + 2 ADP (R04504)
  ATP + 1-Phosphatidyl-1D-myo-inositol 3-phosphate <=> ADP + 1-Phosphatidyl-1D-myo-inositol 3,5-bisphosphate (R05802, EC 2.7.1.150)
  1-Phosphatidyl-1D-myo-inositol 3,4-bisphosphate + H2O <=> 1-Phosphatidyl-1D-myo-inositol 3-phosphate + Orthophosphate (R07299, EC 3.1.3.66)
  1-Phosphatidyl-1D-myo-inositol 3,5-bisphosphate + H2O <=> 1-Phosphatidyl-1D-myo-inositol 3-phosphate + Orthophosphate (R12124, EC 3.1.3.-)
  1D-myo-Inositol 3-phosphate + CDP-diacylglycerol <=> 1-Phosphatidyl-1D-myo-inositol 3-phosphate + CMP (R13328, EC 2.7.8.-)

## Pathways
  Inositol phosphate metabolism (map00562)
  Metabolic pathways (map01100)
  Phosphatidylinositol signaling system (map04070)
  Autophagy - other (map04136)
  Autophagy - yeast (map04138)
  Autophagy - animal (map04140)
  Endocytosis (map04144)
  Phagosome (map04145)
  Alzheimer disease (map05010)
  Amyotrophic lateral sclerosis (map05014)
  Huntington disease (map05016)
  Spinocerebellar ataxia (map05017)
  Pathways of neurodegeneration - multiple diseases (map05022)
  Shigellosis (map05131)
  Salmonella infection (map05132)
  Tuberculosis (map05152)

## Networks
  Salmonella (nt06181)
  Autophagy (nt06532)
  Lysosome (nt06551)

## Classification
  Lipids > GP  Glycerophospholipids > GP07 Glycerophosphoinositol monophosphates > GP0701 Diacylglycerophosphoinositol monophosphates

## Comment
  Generic compound in reaction hierarchy

## Cross-references
  PubChem: 7155
  ChEBI: 17283
